Organism: Escherichia coli (strain UTI89 / UPEC)

Sub-pathway: L-histidine from 5-phospho-alpha-D-ribose 1-diphosphate
Step 1 of 9: ATP phosphoribosyltransferase, gene hisG (UTI89_C2292), UniProt Q1RA54, EC 2.4.2.17
  1-(5-phospho-beta-D-ribosyl)-ATP + diphosphate = 5-phospho-alpha-D-ribose 1-diphosphate + ATP [RHEA:18473]
  Cofactors: Mg(2+)
  Regulation: Feedback inhibited by histidine.
  Location: Cytoplasm
  Evidence for the pathway: by sequence model
Step 4 of 9: 1-(5-phosphoribosyl)-5-[(5-phosphoribosylamino)methylideneamino] imidazole-4-carboxamide isomerase, gene hisA (UTI89_C2297), UniProt Q1RA49, EC 5.3.1.16
  1-(5-phospho-beta-D-ribosyl)-5-[(5-phospho-beta-D-ribosylamino)methylideneamino]imidazole-4-carboxamide = 5-[(5-phospho-1-deoxy-D-ribulos-1-ylimino)methylamino]-1-(5-phospho-beta-D-ribosyl)imidazole-4-carboxamide [RHEA:15469]
  Location: Cytoplasm
  Evidence for the pathway: by sequence model
Step 5 of 9: Imidazole glycerol phosphate synthase subunit HisF, gene hisF (UTI89_C2298), UniProt Q1RA48, EC 4.3.2.10
  5-[(5-phospho-1-deoxy-D-ribulos-1-ylimino)methylamino]-1-(5-phospho-beta-D-ribosyl)imidazole-4-carboxamide + L-glutamine = D-erythro-1-(imidazol-4-yl)glycerol 3-phosphate + 5-amino-1-(5-phospho-beta-D-ribosyl)imidazole-4-carboxamide + L-glutamate + H(+) [RHEA:24793]
  Location: Cytoplasm
  Evidence for the pathway: by sequence model
Step 7 of 9: Histidinol-phosphate aminotransferase, gene hisC (UTI89_C2294), UniProt Q1RA52, EC 2.6.1.9
  L-histidinol phosphate + 2-oxoglutarate = 3-(imidazol-4-yl)-2-oxopropyl phosphate + L-glutamate [RHEA:23744]
  Cofactors: pyridoxal 5'-phosphate
  Evidence for the pathway: by sequence model

Pathway: L-histidine biosynthesis (amino-acid biosynthesis) in Escherichia coli (strain UTI89 / UPEC).
